Data on one enzyme class from the literature (BRENDA)
Reaction: L-glutamyl-[BtrI acyl-carrier protein] = 4-amino butanoyl-[BtrI acyl-carrier protein] + CO2

Li, Y.; Llewellyn, N.M.; Giri, R.; Huang, F.; Spencer, J.B. Biosynthesis of the unique amino acid side chain of butirosin: possible protective-group chemistry in an acyl carrier protein-mediated pathway (2005), Chem. Biol., 12, 665-675.
Organisms: Niallia circulans, Niallia circulans NR3312
Substrates and products: diaminopimelate -> ? [Niallia circulans, Niallia circulans NR3312]; gamma-L-Glu-[S-BtrI acyl carrier protein] -> 4-aminobutanoyl-[S-BtrI acyl carrier protein] + CO2 [Niallia circulans, Niallia circulans NR3312]; L-arginine -> ? [Niallia circulans]; L-lysine -> ? [Niallia circulans, Niallia circulans NR3312]; L-ornithine -> ? [Niallia circulans, Niallia circulans NR3312]; the enzyme is not able to decarboxylate L-glutamate or any D-amino acids [Niallia circulans, Niallia circulans NR3312]
Cofactors: pyridoxal 5'-phosphate (dependent on) [Niallia circulans]
Subunits: homodimer (2 * 47800, calculated from amino acid sequence) [Niallia circulans]; homodimer (2 * 49846, LC-electrospray ionization mass spectrometry) [Niallia circulans]
Molecular weight: 47800 Da (2 * 47800, calculated from amino acid sequence) [Niallia circulans]; 49846 Da (2 * 49846, LC-electrospray ionization mass spectrometry) [Niallia circulans]
Cloning: expressed in Escherichia coli BL21(DE3) cells [Niallia circulans]
Purification: Ni2+-NTA affinity column chromatography [Niallia circulans]

Enzyme: EC 4.1.1.95: L-glutamyl-[BtrI acyl-carrier protein] decarboxylase.
Class: Lyases > Carbon-carbon lyases > Carboxy-lyases
Synonyms: btrK
KEGG pathways: Biosynthesis of secondary metabolites
MetaCyc pathways: butirosin biosynthesis
Li 2005, Names used: btrK [Niallia circulans]